Ligand: 22HC (made or released through CYP3A4)
Organism: Homo sapiens

Receptors in cell-cell communication lists:
- NR1H4 (Bile acid receptor): listed by CellChatDB v2; 27HC signalling; non-protein signaling